MNXR106534: L-lysine:NAD+ oxidoreductase (deaminating, cyclizing)

Reaction: NADH + H(+) + NH4(+) + Delta(1)-piperideine-2-carboxylate = L-lysine + NAD(+)
Mass and charge balanced.
EC numbers: 1.4.1.15 (lysine dehydrogenase)

The same reaction in each source database:
- KEGG R00445 (L-lysine:NAD+ oxidoreductase (deaminating, cyclizing)): L-Lysine + NAD+ <=> Delta1-Piperideine-2-carboxylate + Ammonia + NADH + H+
- MetaCyc LYSINE-DEHYDROGENASE-RXN: L-lysine + NAD+ => 1-piperideine-2-carboxylate + ammonium + NADH + 2 H+
- Rhea 18505: L-lysine + NAD(+) = Delta(1)-piperideine-2-carboxylate + NH4(+) + NADH + H(+)
- ModelSEED rxn00308 (L-lysine:NAD+ oxidoreductase (deaminating, cyclizing); R00445; lysine dehydrogenase): NAD + L-Lysine = NADH + NH3 + H+ + delta1-Piperideine-2-carboxylate
- ModelSEED rxn48276: NAD + L-Lysine = NADH + H+ + delta1-Piperideine-2-carboxylate + NH4+
